SERPIND1: innate immunity interactions
Curated in InnateDB. Organism: Homo sapiens.

APP physically associates with SERPIND1 (physical association). protein array, PMID 21832049